Poly-(R)-3-hydroxybutanoate biosynthesis in Azorhizobium caulinodans (strain ATCC 43989 / DSM 5975 / JCM 20966 / LMG 6465 / NBRC 14845 / NCIMB 13405 / ORS 571)

Class: Biopolymer metabolism

Member: Poly(3-hydroxyalkanoate) polymerase subunit PhaC, gene phaC (AZC_1845), UniProt O66392, EC 2.3.1.-
  (3R)-3-hydroxybutanoyl-CoA + [(3R)-hydroxybutanoate](n) = [(3R)-hydroxybutanoate](n+1) + CoA [RHEA:15405]
  Location: Cytoplasm
  Function: Polymerizes D(-)-3-hydroxybutyryl-CoA to create PHB which consists of thousands of hydroxybutyrate molecules linked end to end. PHB serves as an intracellular energy reserve material when cells grow under conditions of nutrient limitation.
